MNXR162566: R hydroxy acetylthio acyl CoA thioesterase Acetylthio C60

Reaction: 3 Hydroxy 6acetylthiohexanoic acid + CoA = 3 Hydroxy 6 acetylthiohexanoyl CoA + H2O
Not balanced or not checked.
Compounds:
- 3 Hydroxy 6acetylthiohexanoic acid (MNXM1092435; biggM:R_3h6atha)
- CoA (MNXM727276; chebi:57287), C21H32N7O16P3S, charge -4, SMILES CC(C)(COP(=O)([O-])OP(=O)([O-])OC[C@H]1O[C@@H](N2C=NC3=C2N=CN=C3N)[C@H](O)[C@@H]1OP(=O)([O-])[O-])[C@@H](O)C(=O)NCCC(=O)NCCS
- 3 Hydroxy 6 acetylthiohexanoyl CoA (MNXM1092436; biggM:R_3h6athcoa)
- H2O (WATER; mnx:WATER), H2O, charge 0, SMILES [H]O[H]

The same reaction in each source database:
- BiGG RHACOAET60 (R hydroxy acetylthio acyl CoA thioesterase Acetylthio C60): Coenzyme A + H+ + 3 Hydroxy 6acetylthiohexanoic acid = H2O H2O + 3 Hydroxy 6 acetylthiohexanoyl CoA
